MGEA5: innate immunity interactions
Curated in InnateDB. Organism: Homo sapiens.

- ELAVL1 interacts with MGEA5 (physical association; MGEA5 rna). anti bait coimmunoprecipitation, epithelial cell, cervical cancer cell line, PMID 19322201
- MGEA5 interacts with Stat3 (physical association). pull down, epithelial cell, embryonic kidney cell line, PMID 24013128